Kinetic measurements of one enzymatic reaction
Ensifer adhaerens: 1,5-anhydro-D-fructose reductase (1,5-anhydro-D-mannitol-forming) (EC 1.1.1.292), afr (Q2I8V6). Source: Crystal structure of NADP(H)-dependent 1,5-anhydro-D-fructose reductase from Sinorhizobium morelense at 2.2 A resolution: construction of a NADH-accepting mutant and its application in rare sugar synthesis (PMID 16906761).
  - forward direction
  values for mutant A13G, pH 6.5, 30.0 °C: Km(1,5-Anhydro-D-fructose) 0.0111 M, Km(NADH) 0.0011 M, kcat(1,5-Anhydro-D-fructose) 12.4 s^-1, kcat/Km(1,5-Anhydro-D-fructose) 1110 M^-1 s^-1
  values for mutant A13G/S10G, pH 6.5, 30.0 °C: Km(NADH) 0.0012 M, Km(1,5-Anhydro-D-fructose) 0.039 M, kcat(1,5-Anhydro-D-fructose) 5.5 s^-1, kcat/Km(1,5-Anhydro-D-fructose) 140 M^-1 s^-1
  values for mutant A13G/S33D, pH 6.5, 30.0 °C: Km(1,5-Anhydro-D-fructose) 0.0032 M, Km(NADH) 0.0011 M, kcat(1,5-Anhydro-D-fructose) 13.5 s^-1, kcat/Km(1,5-Anhydro-D-fructose) 4210 M^-1 s^-1

Reaction: NADH + 1,5-Anhydro-D-fructose <-> NAD+ + 1,5-Anhydro-D-mannitol (SABIO-RK)